Pathway: oxidative phosphorylation
Organism: Rhizobium leguminosarum bv. viciae

Class: Energy metabolism

Member: Cbb3-type cytochrome c oxidase subunit FixPc, gene fixPc, UniProt P72287
  Cofactors: heme c
  Location: Cell inner membrane; Single-pass membrane protein
  Function: C-type cytochrome. Part of the cbb3-type cytochrome c oxidase complex. FixP subunit is required for transferring electrons from donor cytochrome c via its heme groups to FixO subunit. From there, electrons are shuttled to the catalytic binuclear center of FixN subunit where oxygen reduction takes place. The complex also functions as a proton pump (By similarity).
  Evidence for the pathway: by similarity
